Data on one enzyme class from the literature (BRENDA) (part 2 of 4)
Reaction: 2 ATP + NH3 + hydrogencarbonate = 2 ADP + phosphate + Carbamoyl phosphate

Activators (+):
- not: UTP; Clarias batrachus [Saha 1999]
- acetylglutamate; Mus musculus [Tatibana 1972]
- acetylglutamate (Km: 0.1 mM); Homo sapiens, Rattus norvegicus [Pierson 1980, Lusty 1978b]
- acetylglutamate (Km: 0.15 mM); Homo sapiens [Rubio 1981]
- acetylglutamate (N-acetyl-L-glutamate displaces the equilibrium towards monomer formation); Rattus norvegicus [Lusty 1981]
- acetylglutamate (acetylglutamate does not dissociate with each turnover of the enzyme); Rattus norvegicus [Britton 1988]
- acetylglutamate (activates); Rattus norvegicus, Homo sapiens [Lof 1983, Rubio 1981, Pierson 1980, Lusty 1978b, Britton 1990]
- acetylglutamate (allosteric activator); Rattus norvegicus, Mammalia [Guadalajara 1983, Tatibana 1972]
- acetylglutamate (binding of acetylglutamate analogs, overview); Rattus norvegicus [Britton 1990]
- acetylglutamate (binding of acetylglutamate to carbamoylphosphate synthetase requires the presence of both Mg2+ and MgATP2-. The binding is inhibited by Ca2+ and N-carbamoylglutamate); Rattus norvegicus [Lof 1983]
- acetylglutamate (little activity at physiological concentrations of substrates in absence of acetylglutamate); Rattus norvegicus [Britton 1988]
- acetylglutamate (no activity in absence of); Rattus norvegicus [Britton 1981]
- acetylglutamate (not required as activator); Phycomyces blakesleeanus [Alonso 1988]
- dimethyl sulfoxide (activates in absence of the activator acetylglutamate); Rattus norvegicus [Britton 1981]
- ethylene glycol (activates in absence of the activator acetylglutamate); Rattus norvegicus [Britton 1981]
- glycerol (activates in absence of the activator acetylglutamate); Rattus norvegicus [Britton 1981]
- glycerol (the recombinant enzyme CPS1 is activated by glycerol in the absence of N-acetyl-L-glutamate); Homo sapiens [Diez-Fernandez 2013]
- inosine monophosphate (weak activator, the IMP binding site is located at the C-terminus, binding structure analysis from crystal structure with bound IMP, PDB ID 1CE8); Escherichia coli [Pekkala 2009]
- L-alanine (infusion of alanine at 50% of resting energy expenditure for 36 h increases the enzyme activity more than twofold); Sus scrofa [Davis 2000]
- N-acetyl-L-beta-phenylglutamate (lower activation of CPSI compared to N-acetyl-L-glutamate); Homo sapiens [Pekkala 2009]
- N-acetyl-L-glutamate; Clarias batrachus [Saha 1999]
- N-acetyl-L-glutamate (essential activator); Homo sapiens [Diez-Fernandez 2013]
- N-acetyl-L-glutamate (i.e. NAG, allosteric activator, binding mode and site structure analysis by MALDI-TOF mass spectrometry, overview); Rattus norvegicus [Pekkala 2009]
- N-acetyl-L-glutamate (i.e. NAG, allosteric activator, the binding mode and site in the crystal structure of human CPSI, PDB ID 2YVQ, is located in the C-terminal domain, docking experiments and structure, overview); Homo sapiens [Pekkala 2009]
- N-acetyl-L-glutamate (i.e. NAG, dependent on the essential cofactor); Mus musculus [Nakagawa 2009]
- N-acetyl-L-glutamate (nitration at Y1450 in an alpha-helix of allosteric domain prevents activation of CPS1 by N-acetyl-L-glutamate); Mus musculus [Takakusa 2012]
- N-acetylglutamate (essential); Homo sapiens [Canter 2007]
- N-acetylglutamate (the enzyme requires allosteric activation by N-acetylglutamate); Homo sapiens [Ahuja 2008]
- N-acetylglutamate (the enzyme requires binding of and allosteric activation by N-acetylglutamate for catalytic activity); Homo sapiens [Hart 2008]
- N-carbamoylglutamate (effective activator, Km: 2.0 mM); Homo sapiens [Rubio 1981]
- N-carbamyl-L-glutamate; Homo sapiens [Diez-Fernandez 2013]
- ornithine; Escherichia coli [Pekkala 2009]
- SIRT5 (a sirtuin enzyme, that deacetylates CPSI, which activates CPSI. During fasting, NAD in liver mitochondria increases, thereby triggering SIRT5 deacetylation of CPS1 and adaptation to the increase in amino acid catabolism. SIRT5 KO mice fail to up-regulate CPS1 activity and show elevated blood ammonia during fasting, overview); Mus musculus [Nakagawa 2009]
- SIRT5 (an NAD-dependent SIR2 deacetylase homologue, is involved in deacetylation and activation of carbamoyl phosphate synthetase 1, overview); Mus musculus [Ogura 2010]
- sucrose (activates in absence of the activator acetylglutamate); Rattus norvegicus [Britton 1981]

Inhibitors (-):
- the urea cycle enzyme CPS1 is the antigen for Hep Par 1 antibody; Homo sapiens [Butler 2008]
- 2-Amino-4-oxo-5-chloropentanoic acid; Rattus norvegicus [Lusty 1978b]
- 2-oxoglutarate; Rattus norvegicus [Garcia-Espana 1991]
- ADP (strong); Pyrococcus furiosus [Durbecq 1997]
- alpha,beta-methyleneATP; Pyrococcus furiosus [Durbecq 1997]
- AMP; Pyrococcus furiosus [Durbecq 1997]
- AMP (1 mM, inhibition is more pronounced at 37°C compared to 70°C); Pyrococcus abyssi [Purcarea 1996]
- Ca2+ (binding of acetylglutamate to carbamoylphosphate synthetase is inhibited); Rattus norvegicus [Lof 1983]
- Ca2+ (the enzyme may be modulated in vivo by changes in the concentration of Ca2+ ions in the mitochondrial matrix); Rattus norvegicus [Meijer 1981]
- Ca2+ (the inhibitory effect of free Ca2+ is weak. The calcium inhibition can be accounted for primarily by competitive interaction of CaATP2- at the second MgATP2- binding site. With 1 mM free Mg2+ and 5 mM MgATP2-, half-maximal inhibition is obtained with 0.2 mM CaATP2-); Rattus norvegicus [Cerdan 1984]
- Carbamoyl phosphate (50% inhibition at 13 mM); Rattus norvegicus [Lof 1983]
- cardiolipin (irreversible, inclusion of Mg2+ or MgATP2- in the incubation mixture prevent inactivation); Rattus norvegicus [Brandt 1991]
- citrate; Rattus norvegicus [Garcia-Espana 1991]
- Cl-; Rattus norvegicus [Garcia-Espana 1991]
- CTP (0.3 mM, about 50% inhibition, inhibition is more pronounced at 37°C compared to 70°C); Pyrococcus abyssi [Purcarea 1996]
- CTP (weak); Pyrococcus furiosus [Durbecq 1997]
- cytidine triphosphate; Pyrococcus abyssi [Purcarea 2001]
- dCTP (1 mM, inhibition is more pronounced at 37°C compared to 70°C); Pyrococcus abyssi [Purcarea 1996]
- dGTP (1 mM, inhibition is more pronounced at 37°C compared to 70°C); Pyrococcus abyssi [Purcarea 1996]
- glycerol (in the presence of N-acetyl-L-glutamate the enzyme is inhibited by increasing concentrations of glycerol); Homo sapiens [Diez-Fernandez 2013]
- HEPES (competitive with N-acetylglutamate); Rattus norvegicus [Lund 1987]
- ITP (0.3 mM, about 50% inhibition, inhibition is more pronounced at 37°C compared to 70°C); Pyrococcus abyssi [Purcarea 1996]
- ITP (weak); Pyrococcus furiosus [Durbecq 1997]
- malate; Rattus norvegicus [Garcia-Espana 1991]
- Mg2+ (above 20 mM); Homo sapiens [Pierson 1980]
- Mn2+ (activates); Rattus norvegicus [Lusty 1978b]
- Mn2+ (at or above 5 mM); Homo sapiens [Pierson 1980]
- N-carbamoylglutamate (binding of acetylglutamate to carbamoylphosphate synthetase is inhibited); Rattus norvegicus [Lof 1983]
- NEM; Phycomyces blakesleeanus [Alonso 1988]
- NO3-; Rattus norvegicus [Garcia-Espana 1991]
- P1,P5-di-(adenosine-5')pentaphosphate (no inhibition by P1,P3-di-(adenosine-5')-pentaphosphate); Pyrococcus furiosus [Durbecq 1997]
- palmitoyl-CoA (irreversible inactivation in a time- and concentration-dependent manner, this fatty acylation is specific for long-chain fatty acyl-CoA); Rattus norvegicus [Corvi 2001]
- peroxynitrite (CPS1 activity is decreased by treatment with peroxynitrite in a peroxynitrite concentration- and time-dependent manner due to tyrosine nitration (47% decrease in 1 min and 60% decrease in 10 min with 1 mM peroxynitrite)); Mus musculus [Takakusa 2012]
- SO42-; Rattus norvegicus [Garcia-Espana 1991]
- succinate; Rattus norvegicus [Garcia-Espana 1991]
- Tris (competitive with N-acetylglutamate); Rattus norvegicus [Lund 1987]
- TTP (0.3 mM, about 50% inhibition, inhibition is more pronounced at 37°C compared to 70°C); Pyrococcus abyssi [Purcarea 1996]
- UTP (0.3 mM, about 50% inhibition, inhibition is more pronounced at 37°C compared to 70°C); Pyrococcus abyssi [Purcarea 1996]
- XTP (0.3 mM, about 50% inhibition, inhibition is more pronounced at 37°C compared to 70°C); Pyrococcus abyssi [Purcarea 1996]

Ki:
- 0.015 mM for palmitoyl-CoA (pH 7.6, 25°C, substrate: MgATP2-); Rattus norvegicus [Corvi 2001]
- 0.018 mM for palmitoyl-CoA (pH 7.6, 25°C, substrate: ammonia); Rattus norvegicus [Corvi 2001]
- 0.024 mM for palmitoyl-CoA (pH 7.6, 25°C, substrate: HCO3-); Rattus norvegicus [Corvi 2001]
- 13 mM for Carbamoyl phosphate; Rattus norvegicus [Lof 1983]

KM:
- kinetic parameters for utilization of ATP and ADP by mutant enzymes; Saccharomyces cerevisiae [Eroglu 2002]
- kinetics of wild-type and mutant enzymes, overview. The Km of the enzyme for ammonia is 100fold lower than that for CPSs that also use glutamine, EC 6.3.5.5; Homo sapiens [Hart 2008]
- kinetics, the Km of the enzyme for ammonia is 100fold lower than that for CPSs that also use glutamine, EC 6.3.5.5, kinetics for bicarbonate-dependent ATPase and carbamoyl phosphate-dependent ATP synthesis reactions, overview; Homo sapiens [Ahuja 2008]
- 0.0372 mM for ATP (pH 8.0, deletion mutant lacking the last 13 residues of the carboxyl end); Pyrococcus abyssi [Purcarea 2001]
- 0.038 mM for NH3; Rattus norvegicus [Cohen 1988]
- 0.054-0.11 mM for ATP; Rattus norvegicus [Cohen 1980]
- 0.06 mM for ATP (pH 8.0, recombinant enzyme); Pyrococcus abyssi [Purcarea 2001]
- 0.26 mM for ATP; Homo sapiens [Rubio 1981]
- 0.27 mM for ATP (wild-type enzyme, comparison to native and mutant enzyme); Lithobates catesbeianus [Saeed-Kothe 2003]
- 0.29 mM for N-acetylglutamate (pH 7.6, 37°C, wild-type enzyme); Homo sapiens [Ahuja 2008]
- 0.35 mM for NH4+ (pH 7.6, 37°C, wild-type enzyme); Homo sapiens [Ahuja 2008]
- 0.39 mM for ammonia (wild-type enzyme, comparison to native and mutant enzyme); Lithobates catesbeianus [Saeed-Kothe 2003]
- 0.43 mM for ATP (mutant enzyme Y389C, in 50 mM glycyl-glycine pH 7.4, 70 mM KCl, 1 mM dithiothreitol, 20 mM MgSO4, at 37°C); Homo sapiens [Diez-Fernandez 2013]
- 0.44 mM for N-acetylglutamate (pH 7.6, 37°C, mutant T1406D); Homo sapiens [Ahuja 2008]
- 0.45 mM for ATP (mutant enzyme G1376S, in 50 mM glycyl-glycine pH 7.4, 70 mM KCl, 1 mM dithiothreitol, 20 mM MgSO4, at 37°C); Homo sapiens [Diez-Fernandez 2013]
- 0.45 mM for ATP (mutant enzyme T344A, in 50 mM glycyl-glycine pH 7.4, 70 mM KCl, 1 mM dithiothreitol, 20 mM MgSO4, at 37°C); Homo sapiens [Diez-Fernandez 2013]
- 0.47 mM for ATP (recombinant wild type enzyme, in 50 mM glycyl-glycine pH 7.4, 70 mM KCl, 1 mM dithiothreitol, 20 mM MgSO4, at 37°C); Homo sapiens [Diez-Fernandez 2013]
- 0.55 mM for ATP (pH 7.6, 37°C, wild-type enzyme); Homo sapiens [Ahuja 2008]
- 0.57 mM for ATP (mutant enzyme N355D, in 50 mM glycyl-glycine pH 7.4, 70 mM KCl, 1 mM dithiothreitol, 20 mM MgSO4, at 37°C); Homo sapiens [Diez-Fernandez 2013]
- 0.58 mM for NH4+ (pH 7.6, 37°C, mutant T1406D); Homo sapiens [Ahuja 2008]
- 0.6-1 mM for ATP (at pH 8.0 and 37°C); Methanobrevibacter smithii [Popa 2012]
- 0.62 mM for ATP (mutant enzyme T1443A, in 50 mM glycyl-glycine pH 7.4, 70 mM KCl, 1 mM dithiothreitol, 20 mM MgSO4, at 37°C); Homo sapiens [Diez-Fernandez 2013]
- 0.68 mM for ATP (pH 7.6, 37°C, mutant T1406D); Homo sapiens [Ahuja 2008]
- 0.7 mM for NH3; Rattus norvegicus [Lof 1983]
- 0.8 mM for NH4+; Homo sapiens [Pierson 1980]
- 0.9 mM for ATP (mutant enzyme A1378T, in 50 mM glycyl-glycine pH 7.4, 70 mM KCl, 1 mM dithiothreitol, 20 mM MgSO4, at 37°C); Homo sapiens [Diez-Fernandez 2013]
- 0.9 mM for NH4+ (mutant enzyme A1378T, in 50 mM glycyl-glycine pH 7.4, 70 mM KCl, 1 mM dithiothreitol, 20 mM MgSO4, at 37°C); Homo sapiens [Diez-Fernandez 2013]
- 0.93 mM for ATP; Phycomyces blakesleeanus [Alonso 1988]
- 1 mM for ATP; Rattus norvegicus [Cerdan 1984]
- 1 mM for ATP (MgATP2-); Rattus norvegicus [Lusty 1978b]
- 1 mM for NH4+ (mutant enzyme N355D, in 50 mM glycyl-glycine pH 7.4, 70 mM KCl, 1 mM dithiothreitol, 20 mM MgSO4, at 37°C); Homo sapiens [Diez-Fernandez 2013]
- 1 mM for NH4+ (mutant enzyme T1443A, in 50 mM glycyl-glycine pH 7.4, 70 mM KCl, 1 mM dithiothreitol, 20 mM MgSO4, at 37°C); Homo sapiens [Diez-Fernandez 2013]
- 1 mM for NH4+ (recombinant wild type enzyme, in 50 mM glycyl-glycine pH 7.4, 70 mM KCl, 1 mM dithiothreitol, 20 mM MgSO4, at 37°C); Homo sapiens [Diez-Fernandez 2013]
- 1-4.5 mM for HCO3- (at pH 8.0 and 37°C); Methanobrevibacter smithii [Popa 2012]
- 1.1 mM for ATP; Homo sapiens [Pierson 1980]
- 1.1 mM for NH4+ (mutant enzyme G1376S, in 50 mM glycyl-glycine pH 7.4, 70 mM KCl, 1 mM dithiothreitol, 20 mM MgSO4, at 37°C); Homo sapiens [Diez-Fernandez 2013]
- 1.1 mM for NH4+ (mutant enzyme Y389C, in 50 mM glycyl-glycine pH 7.4, 70 mM KCl, 1 mM dithiothreitol, 20 mM MgSO4, at 37°C); Homo sapiens [Diez-Fernandez 2013]
- 1.2 mM for ATP; Rattus norvegicus [Lof 1983]
- 1.2 mM for NH4+ (mutant enzyme T344A, in 50 mM glycyl-glycine pH 7.4, 70 mM KCl, 1 mM dithiothreitol, 20 mM MgSO4, at 37°C); Homo sapiens [Diez-Fernandez 2013]
- 1.3 mM for NH4+; Homo sapiens [Rubio 1981]
- 1.3 mM for NH4+ (mutant enzyme T544M, in 50 mM glycyl-glycine pH 7.4, 70 mM KCl, 1 mM dithiothreitol, 20 mM MgSO4, at 37°C); Homo sapiens [Diez-Fernandez 2013]
- 1.35 mM for ATP; Rattus norvegicus [Cerdan 1984]
- 1.92 mM for ATP (mutant enzyme T544M, in 50 mM glycyl-glycine pH 7.4, 70 mM KCl, 1 mM dithiothreitol, 20 mM MgSO4, at 37°C); Homo sapiens [Diez-Fernandez 2013]
- 10.5 mM for HCO3-; Phycomyces blakesleeanus [Alonso 1988]
- 15.6 mM for NH4+ (at pH 8.0 and 37°C); Methanobrevibacter smithii [Popa 2012]
- 2 mM for NH4+; Rattus norvegicus [Lof 1983, Lusty 1978b]
- 2.2 mM for ATP; Rattus norvegicus [Cerdan 1984]
- 2.2 mM for ATP (HCO3-); Homo sapiens [Rubio 1981]
- 2.3 mM for CO2 (NaHCO3, 37°C, pH 8); Pyrococcus abyssi [Purcarea 1996]
- 2.44 mM for HCO3- (pH 7.6, 37°C, wild-type enzyme); Homo sapiens [Ahuja 2008]
- 2.49 mM for HCO3- (pH 7.6, 37°C, mutant T1406D); Homo sapiens [Ahuja 2008]
- 242 mM for HCO3- (mutant enzyme T544M, in 50 mM glycyl-glycine pH 7.4, 70 mM KCl, 1 mM dithiothreitol, 20 mM MgSO4, at 37°C); Homo sapiens [Diez-Fernandez 2013]
- 3.6 mM for HCO3- (mutant enzyme T1443A, in 50 mM glycyl-glycine pH 7.4, 70 mM KCl, 1 mM dithiothreitol, 20 mM MgSO4, at 37°C); Homo sapiens [Diez-Fernandez 2013]
- 4 mM for HCO3- (recombinant wild type enzyme, in 50 mM glycyl-glycine pH 7.4, 70 mM KCl, 1 mM dithiothreitol, 20 mM MgSO4, at 37°C); Homo sapiens [Diez-Fernandez 2013]
- 4.2 mM for HCO3- (mutant enzyme Y389C, in 50 mM glycyl-glycine pH 7.4, 70 mM KCl, 1 mM dithiothreitol, 20 mM MgSO4, at 37°C); Homo sapiens [Diez-Fernandez 2013]
- 4.3 mM for HCO3- (mutant enzyme A1378T, in 50 mM glycyl-glycine pH 7.4, 70 mM KCl, 1 mM dithiothreitol, 20 mM MgSO4, at 37°C); Homo sapiens [Diez-Fernandez 2013]
- 4.3 mM for HCO3- (mutant enzyme T344A, in 50 mM glycyl-glycine pH 7.4, 70 mM KCl, 1 mM dithiothreitol, 20 mM MgSO4, at 37°C); Homo sapiens [Diez-Fernandez 2013]
- 4.5 mM for HCO3- (mutant enzyme G1376S, in 50 mM glycyl-glycine pH 7.4, 70 mM KCl, 1 mM dithiothreitol, 20 mM MgSO4, at 37°C); Homo sapiens [Diez-Fernandez 2013]
- 4.6 mM for HCO3- (mutant enzyme N355D, in 50 mM glycyl-glycine pH 7.4, 70 mM KCl, 1 mM dithiothreitol, 20 mM MgSO4, at 37°C); Homo sapiens [Diez-Fernandez 2013]
- 5 mM for HCO3-; Rattus norvegicus [Lusty 1978b]
- 6.34 mM for NH4+; Phycomyces blakesleeanus [Alonso 1988]
- 6.7 mM for HCO3-; Homo sapiens [Pierson 1980]
- 7.2 mM for CO2 (NaHCO3, 70°C, pH 7.5); Pyrococcus abyssi [Purcarea 1996]

kcat:
- 0.043 s-1 for ATP (at pH 8.0 and 37°C); Methanobrevibacter smithii [Popa 2012]
- 0.044 s-1 for HCO3- (at pH 8.0 and 37°C); Methanobrevibacter smithii [Popa 2012]
- 0.052 s-1 for NH4+ (at pH 8.0 and 37°C); Methanobrevibacter smithii [Popa 2012]
- 1.8 s-1 for ammonia (wild-type enzyme, comparison to native and mutant enzyme); Lithobates catesbeianus [Saeed-Kothe 2003]
- 2.4 s-1 for ATP (wild-type enzyme, comparison to native and mutant enzyme); Lithobates catesbeianus [Saeed-Kothe 2003]
- 5.54 s-1 for NH3 (pH 7.6, 37°C, mutant T1406D); Homo sapiens [Ahuja 2008]
- 5.73 s-1 for NH3 (pH 7.6, 37°C, wild-type enzyme); Homo sapiens [Ahuja 2008]

kcat/KM:
- 0.003 mM-1 s-1 for HCO3- (at pH 8.0 and 37°C); Methanobrevibacter smithii [Popa 2012]
- 0.0033 mM-1 s-1 for NH4+ (at pH 8.0 and 37°C); Methanobrevibacter smithii [Popa 2012]
- 0.0705 mM-1 s-1 for ATP (at pH 8.0 and 37°C); Methanobrevibacter smithii [Popa 2012]

Specific activity:
- 0.00452 µmol/min/mg (ATP synthetase reverse reaction rate, at pH 8.0 and 37°C); Methanobrevibacter smithii [Popa 2012]
- 0.014 µmol/min/mg (recombinant enzyme expressed in Schizosaccharomyces pombe); Pyrococcus abyssi [Purcarea 2001]
- 0.077 µmol/min/mg (carbamoyl phosphate synthetase reaction rate, at pH 8.0 and 37°C); Methanobrevibacter smithii [Popa 2012]
- 0.12 µmol/min/mg (deletion mutant lacking the last 13 residues of the carboxyl end); Pyrococcus abyssi [Purcarea 2001]
- 0.3-0.46 µmol/min/mg; Rattus norvegicus [Corvi 2001]
- 0.4 µmol/min/mg (recombinant enzyme expressed in Escherischia coli); Pyrococcus abyssi [Purcarea 2001]
- 0.43 µmol/min/mg (purified recombinant tagged mutant C1327A); Homo sapiens [Hart 2008]
- 0.47 µmol/min/mg (purified recombinant tagged mutant C1337A); Homo sapiens [Hart 2008]
- 0.86 µmol/min/mg (purified recombinant tagged wild-type enzyme); Homo sapiens [Hart 2008]
- 0.87 µmol/min/mg; Phycomyces blakesleeanus [Alonso 1988]
- 1.5 µmol/min/mg; Homo sapiens, Rattus norvegicus [Rubio 1981, Pierson 1980, Tatibana 1972]
- 1.87 µmol/min/mg; Rattus norvegicus [Raijman 1976]
- 11.67 µmol/min/mg; Pyrococcus furiosus [Durbecq 1997]
- 16 µmol/min/mg (value at 37°C and 60°C); Pyrococcus furiosus [Uriarte 1999]
- 2.4 µmol/min/mg; Lithobates catesbeianus [Mori 1978]
- 3.8 µmol/min/mg; Rattus norvegicus [McIntyre 1981]

Function:
- malfunction (carbamoyl phosphate synthetase 1 deficiency, CPS1D, is an autosomal recessive disorder of the urea cycle which causes hyperammonemia. Two forms of CPS1D are recognized: a lethal neonatal type and a less severe, delayed onset type, phenotype, overview); Homo sapiens [Ono 2009]
- malfunction (deficiency of carbamoyl phosphate synthetase I in human results in hyperammonemia ranging from neonatally lethal to environmentally induced adult-onset disease); Homo sapiens [Haeberle 2011]
- malfunction (deficiency of the urea cycle enzyme carbamylphosphate synthetase 1 causes hyperammonemia with a vast range of clinical severity from neonatal onset with early lethality to onset after age 40 with rare episodes of hyperammonemic confusion, phenotypes of patients heterozygous for two mutations of the CPS1 gene, overview); Homo sapiens [Klaus 2009]
- malfunction (single nucleotide polymorphisms in the gene encoding CPS1 are involved, together with mutations in other genes encoding for other enzymes, in the development of severe asthma by African American children, which show a higher rate of this disease compared to other ethnics, overview. A combination of four single nucleotide polymorphisms (SNPs) within GSNOR, adrenergic receptor beta 2, and carbamoyl phosphate synthetase-1 give a 70% predictive value for lack of response to therapy); Homo sapiens [Moore 2009]
- metabolism (CPS1 catalyzes the initial step of the urea cycle for ammonia detoxification and disposal); Mus musculus [Nakagawa 2009]
- metabolism (CPS1 is a key enzyme of the urea cycle that catalyzes condensation of ammonia with bicarbonate to form carbamoyl phosphate); Mus musculus [Ogura 2010]
- metabolism (CPSI is the first urea cycle enzyme); Rattus norvegicus, Homo sapiens [Pekkala 2009]
- physiological function (CPSI is a key regulator of the urea cycle for ammonia detoxification in animals); Rattus norvegicus [Pekkala 2009]
- physiological function (CPSI is a key regulator of the urea cycle for ammonia detoxification in animals, including humans); Homo sapiens [Pekkala 2009]
- physiological function (labeling of CPS1 gene in cell lines HepG2, and LO2, with fluorescence protein. In both CPS1 reporter cell lines, the fluorescence intensity is positively correlated with cellular CPS1 mRNA expression, ammonia elimination and secreted urea, and reflects ammonia detoxification in a dose-dependent manner. High-level CPS1 reporter clones also reserve other critical hepatocellular functions, for example albumin secretion and cytochrome 450 metabolic functions. Sodium phenylbutyrate and resveratrol enhance metabolism-related gene expression and liver-enriched transcription factors C/EBPalpha, HNF4alpha); Homo sapiens [Wang 2017]

Expression:
- nutrient depletion does not increase CPS1 protein levels in wild-type or KO cells; Mus musculus [Nakagawa 2009]
- down-regulated (human hepatocellular carcinoma cells do not express CPS1, whereas cultured human primary hepatocytes express abundant levels. CPS1 is silenced or down-regulated in liver tumor tissues compared with the matched noncancerous tissues. The expression of CPS1 in human hepatocellular carcinoma cells is restored with demethylation agent, 5-azacytidine. Two CpG dinucleotides, located near the transcription start site, and a CpG-rich region in the first intron are hypermethylated in human hepatocellular carcinoma cells); Homo sapiens [Liu 2011]
- up-regulated (nobiletin is able to lower serum ammonia levels in mice fed with regular chow (RC), high-fat (HFD) or high-protein diet. NOB rescues CPS1 protein levels under the HFD condition via induction of the transcription factors C/EBPalpha and C/EBPbeta. HPD markedly increases CPS1 levels relative to RC. A functional circadian clock, is required for nobiletin induction of CPS1 under the HFD condition); Mus musculus [Nohara 2015]

Enzyme: EC 6.3.4.16: carbamoyl-phosphate synthase (ammonia).

References:
[Britton 1988] Britton, H.G.; Rubio, V. Carbamoyl-phosphate synthetase I. Kinetic of binding and dissociation of acetylglutamate and of activation and deactivation (1988), Eur. J. Biochem., 171, 615-622.
[Lund 1987] Lund, P.; Wiggins, D. Inhibition of carbamoyl-phosphate synthase (ammonia) by Tris and Hepes. Effect on Ka for N-acetylglutamate (1987), Biochem. J., 243, 273-276.
[Cohen 1988] Cohen, N.S.; Kyan, F.S.; Kyan, S.S.; Cheung, C.W.; Raijman, L. The apparent Km of ammonia for carbamoyl phosphate synthetase (ammonia) in situ (1988), Biochem. J., 229, 205-211.
[Guadalajara 1983] Guadalajara, A.M.; Rubio, V.; Grisolia, S. Inactivation of carbamoyl phosphate synthetase (ammonia) by elastase as a probe to investigate binding of the substrates (1983), Biochem. Biophys. Res. Commun., 117, 238-244.
[Lof 1983] Lof, C.; Cohen, M.; Vermeulen, L.P.; van Roermund, C.W.T.; Wanders, R.J.A.; Meijer, A.J. Properties of carbamoyl-phosphate synthetase (ammonia) in rat-liver mitochondria made permeable with toluene (1983), Eur. J. Biochem., 135, 251-258.
[McIntyre 1981] McIntyre, P.; Hoogenraad, N. Isolation of an immunologically pure preparation of carabamylphosphate synthetase (ammonia) using chromatofocusing (1981), FEBS Lett., 135, 65-69.
[Meijer 1981] Meijer, A.J.; Woerkom, G.M.; Steinman, R.; Williamson, J.R. Inhibition by Ca2+ of carbamoylphosphate synthetase (ammonia) (1981), J. Biol. Chem., 256, 3443-3446.
[Cohen 1980] Cohen, N.S.; Raijman, L. The apparent Km of ATPMg for carbamoyl phosphate synthetase (ammonia) in situ (1980), J. Biol. Chem., 255, 3352-3357.
[Raijman 1976] Raijman, L.; Jones, M.E. Purification, composition, and some properties of rat liver carbamyl phosphate synthetase (ammonia) (1976), Arch. Biochem. Biophys., 175, 270-278.
[Cerdan 1984] Cerdan, S.; Lusty, C.J.; Davis, K.N.; Jacobson, J.A.; Williamson, J.R. Role of calcium as an inhibitor of rat liver carbamylphosphate synthetase I (1984), J. Biol. Chem., 259, 323-331.
[Lusty 1981] Lusty, C.J. Catalytically active monomer and dimer forms of rat liver carbamoyl-phosphate synthetase (1981), Biochemistry, 20, 3665-3675.
[Britton 1981] Britton, H.G.; Rubio, V.; Grisolia, S. Synthesis of carbamoyl phosphate by carbamoyl phosphate synthetase I in the absence of acetylglutamate. Activation of the enzyme by cryoprotectants (1981), Biochem. Biophys. Res. Commun., 99, 1131-1137.
[Rubio 1981] Rubio, V.; Ramponi, G.; Grisolia, S. Carbamoyl phosphate synthetase I of human liver. Purification, some properties and immunological cross-reactivity with the rat liver enzyme (1981), Biochim. Biophys. Acta, 659, 150-160.
[Pierson 1980] Pierson, D.L.; Brien, J.M. Human carbamylphosphate synthetase I. Stabilization, purification, and partial characterization of the enzyme from human liver (1980), J. Biol. Chem., 255, 7891-7895.
[Mori 1978] Mori, M.; Cohen, P.P. Preparation of crystalline carbamyl phosphate synthetase-I from frog liver (1978), J. Biol. Chem., 253, 8337-8339.
[Lusty 1978b] Lusty, C.J. Carbamoylphosphate synthetase I of rat-liver mitochondria. Purification, properties, and polypeptide molecular weight (1978), Eur. J. Biochem., 85, 373-383.
[Tatibana 1972] Tatibana, M.; Shigesada, K. Two carbamyl phosphate synthetases of mammals: specific roles in control of pyrimidine and urea biosynthesis (1972), Adv. Enzyme Regul., 10, 249-271.
[Brandt 1991] Brandt, M.; Powers-Lee, S.G. The interaction of cardiolipin with rat liver carbamoyl phosphate synthetase I (1991), Arch. Biochem. Biophys., 290, 14-20.
[Durbecq 1997] Durbecq, V.; Legrain, C.; Roovers, M.; Pierard, A.; Glansdorff, N. The carbamate kinase-like carbamoyl phosphate synthetase of the hyperthermophilic archaeon Pyrococcus furiosus, a missing link in the evolution of carbamoyl phosphate biosynthesis (1997), Proc. Natl. Acad. Sci. USA, 94, 12803-12808.
[Alonso 1988] Alonso, M.J.; De Arriaga, D.; Soler, J. Carbamoyl-phosphate synthase in Phycomyces blakesleeanus (1988), Biochim. Biophys. Acta, 955, 175-186.
[Britton 1990] Britton, H.G.; Garcia-Espana, A.; Goya, P.; Rozas, I.; Rubio, V. A structure-reactivity study of the binding of acetylglutamate to carbamoyl phosphate synthetase I (1990), Eur. J. Biochem., 188, 47-53.
[Garcia-Espana 1991] Garcia-Espana, A.; Alonso, E.; Rubio, V. Influence of anions on the activation of carbamoyl phosphate synthetase (ammonia) by acetylglutamate: implications for the activation of the enzyme in the mitochondria (1991), Arch. Biochem. Biophys., 288, 414-420.
[Uriarte 1999] Uriarte, M.; Marina, A.; Ramon-Maiques, S.; Fita, I.; Rubio, V. The carbamoyl-phosphate synthetase of Pyrococcus furiosus is enzymologically and structurally a carbamate kinase (1999), J. Biol. Chem., 274, 16295-16303.
[Purcarea 2001] Purcarea, C.; Herve, G.; Cunin, R.; Evans, D.R. Cloning, expression, and structure analysis of carbamate kinase-like carbamoyl phosphate synthetase from Pyrococcus abyssi (2001), Extremophiles, 5, 229-239.
[Corvi 2001] Corvi, M.M.; Soltys, C.L.; Berthiaume, L.G. Regulation of mitochondrial carbamoyl-phosphate synthetase 1 activity by active site fatty acylation (2001), J. Biol. Chem., 276, 45704-45712.
[Eroglu 2002] Eroglu, B.; Powers-Lee, S.G. Unmasking a functional allosteric domain in an allosterically nonresponsive carbamoyl-phosphate synthetase (2002), J. Biol. Chem., 277, 45466-45472.
[Saeed-Kothe 2003] Saeed-Kothe, A.; Powers-Lee, S.G. Gain of glutaminase function in mutants of the ammonia-specific frog carbamoyl phosphate synthetase (2003), J. Biol. Chem., 278, 26722-26726.
[Saha 1999] Saha, N.; Das, L.; Dutta, S. Types of carbamyl phosphate synthetases and subcellular localization of urea cycle and related enzymes in air-breathing walking catfish, Clarias batrachus (1999), J. Exp. Zool., 283, 121-130.
[Davis 2000] Davis, J.A.; Greer, F.R.; Benevenga, N.J. Comparison of total body urea production potential with total body carbamoyl phosphate synthetase (CPS-1) activity in newborn piglets infused with alanine at 50% of resting energy expenditure for 36 hours (2000), J. Nutr., 130, 1978-1983.
[Canter 2007] Canter, J.A.; Summar, M.L.; Smith, H.B.; Rice, G.D.; Hall, L.D.; Ritchie, M.D.; Motsinger, A.A.; Christian, K.G.; Drinkwater, D.C.; Scholl, F.G.; Dyer, K.L.; Kavanaugh-McHugh, A.L.; Barr, F.E. Genetic variation in the mitochondrial enzyme carbamyl-phosphate synthetase I predisposes children to increased pulmonary artery pressure following surgical repair of congenital heart defects: a validated genetic association study (2007), Mitochondrion, 7, 204-210.
[Hart 2008] Hart, E.J.; Powers-Lee, S.G. Role of Cys1327 and Cys1337 in redox sensitivity and allosteric monitoring in human carbamoyl phosphate synthetase (2008), J. Biol. Chem., 284, 5977-5985.
[Ahuja 2008] Ahuja, V.; Powers-Lee, S.G. Human carbamoyl-phosphate synthetase: insight into N-acetylglutamate interaction and the functional effects of a common single nucleotide polymorphism (2008), J. Inherit. Metab. Dis., 31, 481-491.
[Butler 2008] Butler, S.L.; Dong, H.; Cardona, D.; Jia, M.; Zheng, R.; Zhu, H.; Crawford, J.M.; Liu, C. The antigen for Hep Par 1 antibody is the urea cycle enzyme carbamoyl phosphate synthetase 1 (2008), Lab. Invest., 88, 78-88.
[Ogura 2010] Ogura, M.; Nakamura, Y.; Tanaka, D.; Zhuang, X.; Fujita, Y.; Obara, A.; Hamasaki, A.; Hosokawa, M.; Inagaki, N. Overexpression of SIRT5 confirms its involvement in deacetylation and activation of carbamoyl phosphate synthetase 1 (2010), Biochem. Biophys. Res. Commun., 393, 73-78.
[Pekkala 2009] Pekkala, S.; Martinez, A.I.; Barcelona, B.; Gallego, J.; Bendala, E.; Yefimenko, I.; Rubio, V.; Cervera, J. Structural insight on the control of urea synthesis: identification of the binding site for N-acetyl-L-glutamate, the essential allosteric activator of mitochondrial carbamoyl phosphate synthetase (2009), Biochem. J., 424, 211-220.
[Ono 2009] Ono, H.; Suto, T.; Kinoshita, Y.; Sakano, T.; Furue, T.; Ohta, T. A case of carbamoyl phosphate synthetase 1 deficiency presenting symptoms at one month of age (2009), Brain Dev., 31, 779-781.
[Nakagawa 2009] Nakagawa, T.; Lomb, D.J.; Haigis, M.C.; Guarente, L. SIRT5 deacetylates carbamoyl phosphate synthetase 1 and regulates the urea cycle (2009), Cell, 137, 560-570.
[Klaus 2009] Klaus, V.; Vermeulen, T.; Minassian, B.; Israelian, N.; Engel, K.; Lund, A.M.; Roebrock, K.; Christensen, E.; Haeberle, J. Highly variable clinical phenotype of carbamylphosphate synthetase 1 deficiency in one family: an effect of allelic variation in gene expression? (2009), Clin. Genet., 76, 263-269.
[Moore 2009] Moore, P.E.; Ryckman, K.K.; Williams, S.M.; Patel, N.; Summar, M.L.; Sheller, J.R. Genetic variants of GSNOR and ADRB2 influence response to albuterol in African-American children with severe asthma (2009), Pediatr. Pulmonol., 44, 649-654.
[Liu 2011] Liu, H.; Dong, H.; Robertson, K.; Liu, C. DNA methylation suppresses expression of the urea cycle enzyme carbamoyl phosphate synthetase 1 (CPS1) in human hepatocellular carcinoma (2011), Am. J. Pathol., 178, 652-661.
[Haeberle 2011] Haeberle, J.; Shchelochkov, O.A.; Wang, J.; Katsonis, P.; Hall, L.; Reiss, S.; Eeds, A.; Willis, A.; Yadav, M.; Summar, S.; Summar, S.; Lichtarge, O.; Rubio, V.; Wong, L.J.; Summar, M. Molecular defects in human carbamoy phosphate synthetase I: mutational spectrum, diagnostic and protein structure considerations (2011), Hum. Mutat., 32, 579-589.
[Purcarea 1996] Purcarea, C.; Simon, V.; Prieur, D.; Herve, G. Purification and characterization of carbamoyl-phosphate synthetase from the deep-sea hyperthermophilic archaebacterium Pyrococcus abyssi (1996), Eur. J. Biochem., 236, 189-199.
[Takakusa 2012] Takakusa, H.; Mohar, I.; Kavanagh, T.J.; Kelly, E.J.; Kaspera, R.; Nelson, S.D. Protein tyrosine nitration of mitochondrial carbamoyl phosphate synthetase 1 and its functional consequences (2012), Biochem. Biophys. Res. Commun., 420, 54-60.
[Diez-Fernandez 2013] Diez-Fernandez, C.; Martinez, A.I.; Pekkala, S.; Barcelona, B.; Perez-Arellano, I.; Guadalajara, A.M.; Summar, M.; Cervera, J.; Rubio, V. Molecular characterization of carbamoyl-phosphate synthetase (CPS1) deficiency using human recombinant CPS1 as a key tool (2013), Hum. Mutat., 34, 1149-1159.
[Popa 2012] Popa, E.; Perera, N.; Kibedi-Szabo, C.Z.; Guy-Evans, H.; Evans, D.R.; Purcarea, C. The smallest active carbamoyl phosphate synthetase was identified in the human gut archaeon Methanobrevibacter smithii (2012), J. Mol. Microbiol. Biotechnol., 22, 287-299.
[Wang 2017] Wang, Y.; Chang, L.; Zhai, J.; Wu, Q.; Wang, D.; Wang, Y. Generation of carbamoyl phosphate synthetase 1 reporter cell lines for the assessment of ammonia metabolism (2017), J. Cell. Mol. Med., 21, 3214-3223 .
[Nohara 2015] Nohara, K.; Shin, Y.; Park, N.; Jeong, K.; He, B.; Koike, N.; Yoo, S.; Chen, Z. Ammonia-lowering activities and carbamoyl phosphate synthetase 1 (Cps1) induction mechanism of a natural flavonoid (2015), Nutr. Metab., 12, 23 .